A pathway in Mus musculus.


Also drawn, without a connecting line: Dlk1; Ins1; Cebpa; Mef2a; Fabp4; Gata2; Ins2; Cebpb; Mef2b; Fas; Gata3; Igf1; Cebpd; Mef2c; Slc2a4; Gata4; Nr3c1; Ppara; Mef2d; Plin (Plin1); Wnt1; Gh; Pparg; Srebf1; Lpl; Wnt5b; Tgfb1; Ppard; Mbnl1; Ppargc1a; Wnt10b; Prlr; Rxra; Ncoa1; Ucp1; Ndn; Rxrg; Nr2f1; Lipe; Rara; Rora; Nr1h3; Nrip1; Creb1; Ncor1; Tle3; Ncor2; Lep; Irs1; Adipoq; LOC384783 (Irs2); Il6; Irs3; Tnf; Irs4; Cntfr; E2f1; Stat1; Lif; Bmp1; Foxo1; Retn; Lifr; E2f4; Stat2; Mif; Bmp2; Foxc2; Adn (Cfd); Il6st; Rbl1; Stat3; Mixl1; Bmp3; Adfp (Plin2); Osm; Rbl2; Stat5a; Nsg1; Gdf10; Ncoa2; Adpn (Pnpla3); Catnb (Ctnnb1); Rb1; Stat5b; Serpine1; Bmp4; Fzd1; Agt; Bscl2; Smad3; Stat6; Ptgis; Pbef1 (Nampt); Klf5; Lmna; Dvl1; Agrp; Hif1a; Scd1; Spock1; Socs1; Klf6; Agpat2; Tcf1 (Hnf1a); Ddit3; Cugbp1 (Celf1); Sp1; Socs3; Klf7; Zmpste24; Frzb; Twist1; Trib3; Klf15; Gadd45a; Lpin1; Cyp26a1; Ahr; Sfrp4; Gadd45b; Lpin2; Cyp26b1; D10Ertd214e (Cisd1); Egr2; Pck1; Hmga1; Lpin3; Wwtr1; Ebf1; Pck2; Id3; Epas1

Members (133): Frzb, Mixl1, Wnt10b, Ncor1, Ebf1, Nr2f1, Fzd1, Ins2, Irs4, Wnt1, Pnpla3, Srebf1, Irs3, Hif1a, Rxrg, Rxra, Cebpa, Nsg1, Sp1, Bmp1, Cebpb, Ctnnb1, Gadd45b, Hnf1a, Zmpste24, Epas1, Trib3, Ncoa1, Nrip1, Ncor2, Agt, Lep, Bscl2, Slc2a4, Lmna, Bmp2, Rora, E2f1, Bmp4, Gata4, Gdf10, Lif, Ddit3, Lipe, Creb1, Ptgis, Lifr, Gadd45a, Dvl1, Fas, Cisd1, Klf7, Ahr, Mif, Retn, Agpat2, Stat5b, Cntfr, Pck1, Celf1, Stat2, Klf15, Foxc2, Rbl2, Serpine1, Klf5, Mef2c, Rb1, Stat3, Ndn, Bmp3, Gata2, Smad3, Cfd, Cyp26b1, Stat6, Il6, Spock1, Gh, Tgfb1, Adipoq, Id3, Wnt5b, Egr2, Nampt, Gata3, Mbnl1, Agrp, Plin2, Twist1, Stat1, Rbl1, Pparg, Wwtr1, Nr1h3, Cebpd, E2f4, Nr3c1, Tnf, Klf6, Ppara, Sfrp4, Lpl, Lpin2, Ncoa2, Lpin1, Dlk1, Osm, Il6st, Ppargc1a, Ins1, Socs3, Scd1, Cyp26a1, Mef2a, Irs2, Plin1, Rara, Mef2b, Ppard, Fabp4, Socs1, Ucp1, Igf1, Foxo1, Stat5a, Lpin3, Hmga1, Mef2d, Prlr, Pck2, Irs1, Tle3

This is the pathway: Adipogenesis genes
Mus musculus pathway, WikiPathways WP447
Classified as: signaling pathway pertinent to development

The different classes of factors involved in adipogenesis are shown. Adipogenesis is the process by which fat cells differentiate from predadipocytes to adipocytes (fat cells). Adipose tissue, composed of white and brown adipose tissue, is composed of adipocytes. This pathway is primarily studied to understand factors that contribute to obesity and diabetes. Transcriptional and hormonal regulators of adipocyte formation are indicated.

Diagram labels: Preadipocyte; Differentiated adipocyte; Fully Differentiated Adipocyte Markers; Inhibitors of Preadipocyte to Adipocyte Transition; Growth Factors/Hormones; Transcription Factors/Modulators; Insulin Action Genes; Adipocyte Secretory Products; Miscellaneous; Possible Lipodystrophy Genes
Literature for components:
- Tle3: PMID 21459326
References:
- Villanueva CJ et al. (2011) TLE3 Is a Dual-Function Transcriptional Coregulator of Adipogenesis. Cell Metab. PMID 21459326
- Rosen ED et al. (2000) Molecular regulation of adipogenesis. Annu Rev Cell Dev Biol. PMID 11031233